BioModels BIOMD0000000404: Bray1993_chemotaxis

Organism: Escherichia coli
Publication: PMID 8334303
Annotated as: KEGG map02030, GO:0006935

This version of the model is very close to the version described in the paper with one exception: the binding of aspartate to the various receptor complexes, as well as the formation of the different complexes are modeled using chemical kinetics (mass action law), rather than instant equilibrium. The qualitative behaviour of the model is unchanged. Note that in order to quantitatively replicate the figure 8b, and in particular to have a basal bias of 0.7, we have to change the rate constant of the aspartate-triggered dephosphorylation of CheY from 59000 to 70000. The peaks have then slightly different values.

Compartments: cell (size 1.41e-15) GO:0005623

Species
- asp: initial 0; fixed; CHEBI:35391
- ni: initial 0; fixed; CHEBI:49786
- T: initial 3.12e-06; UniProt P07017 tar
- Tasp: initial 0; CHEBI:35391; UniProt P07017 tar
- Tni: initial 0; CHEBI:49786; UniProt P07017 tar
- W: initial 2.89e-06; UniProt P0A964 cheW
- TW: initial 5.91e-07; UniProt P0A964 cheW; UniProt P07017 tar
- Tasp_W: initial 0; CHEBI:35391; UniProt P07017 tar; UniProt P0A964 cheW
- Tni_W: initial 0; CHEBI:49786; UniProt P07017 tar; UniProt P0A964 cheW
- TA: initial 4.44e-07; UniProt P07017 tar; UniProt P07363 cheA
- Tasp_A: initial 0; CHEBI:35391; UniProt P07017 tar; UniProt P07363 cheA
- Tni_A: initial 0; CHEBI:49786; UniProt P07017 tar; UniProt P07363 cheA
- WA: initial 6.78e-07; UniProt P07363 cheA; UniProt P0A964 cheW
- TWA: initial 8.47e-07; UniProt P07017 tar; UniProt P07363 cheA; UniProt P0A964 cheW
- Tasp_WA: initial 0; CHEBI:35391; UniProt P07017 tar; UniProt P07363 cheA; UniProt P0A964 cheW
- Tni_WA: initial 0; CHEBI:49786; UniProt P07017 tar; UniProt P07363 cheA; UniProt P0A964 cheW
- A: initial 3e-06; UniProt P07363 cheA
- Ap: initial 3.48e-08; UniProt P07363 cheA
- B: initial 1.93e-06; UniProt P07330 cheB
- Bp: initial 6.87e-08; UniProt P07330 cheB
- Z: initial 2e-05; UniProt P0A9H9 cheZ
- Y: initial 9.9e-06; UniProt P0AE67 cheY
- Yp: initial 7e-09; UniProt P0AE67 cheY
- M: initial 6.24e-09; UniProt P06974 fliM
- MYp: initial 7.77e-10; UniProt P06974 fliM; UniProt P0AE67 cheY
- MYpYp: initial 2.99e-10; UniProt P0AE67 cheY; UniProt P06974 fliM
- MYpYpYp: initial 3.78e-10; UniProt P0AE67 cheY; UniProt P06974 fliM
- MYpYpYpYp: initial 2.31e-09; UniProt P06974 fliM; UniProt P0AE67 cheY
- ATP: symbol species_1; initial 0.1; fixed; CHEBI:15422

Reactions
1. A->Ap (phosphorylation): A => Ap
   rate = cell * Autophosphorylation(kcat, parameter_2, A)
   with kcat = 0.001
   EC 2.7.11.1, GO:0006468
2. TWA+A->TWA+Ap (phosphorylation): A => Ap
   modifier: TWA (raises the rate)
   rate = cell * ModAutophosphorylation(TWA, A, kcat, parameter_2)
   with kcat = 75000
   EC 2.7.11.1, GO:0006468
3. Tni_WA+A->Tni_WA+Ap (phosphorylation): A => Ap
   modifier: Tni_WA (raises the rate)
   rate = cell * ModAutophosphorylation(Tni_WA, A, kcat, parameter_2)
   with kcat = 200000
   EC 2.7.11.1, GO:0006468
4. Tasp_WA+Yp->Tasp_WA+Y (dephosphorylation): Tasp_WA + Yp => Tasp_WA + Y
   rate = cell * k1 * Tasp_WA * Yp
   with k1 = 1e+08
   EC 3.1.3.16, GO:0006470
5. Ap+Y->A+Yp (phosphorylation): Ap + Y => A + Yp
   rate = cell * k1 * Ap * Y
   with k1 = 200000
   EC 2.7.11.1, GO:0006468
6. Y ->Yp (phosphorylation): Y => Yp
   rate = cell * Autophosphorylation(kcat, parameter_2, Y)
   with kcat = 0
   EC 2.7.11.1, GO:0006468
7. Yp->Y (dephosphorylation): Yp => Y
   rate = cell * k1 * Yp
   with k1 = 0.037
   EC 3.1.3.16, GO:0006470
8. Yp+Z->Y+Z (dephosphorylation): Yp + Z => Y + Z
   rate = cell * k1 * Yp * Z
   with k1 = 500000
   EC 3.1.3.16, GO:0006470
9. Ap+B->A+Bp: Ap + B => A + Bp
   rate = cell * k1 * Ap * B
   with k1 = 1e+06
   GO:0006470, GO:0006468, EC 3.1.3.16, EC 2.7.11.1
10. Bp->B (dephosphorylation): Bp => B
   rate = cell * k1 * Bp
   with k1 = 1
   EC 3.1.3.16, GO:0006470
11. T+asp<->Tasp (non-covalent binding): T + asp <=> Tasp
   rate = cell * (k1 * T * asp - k2 * Tasp)
   with k1 = 1e+06, k2 = 1
   GO:0070335
12. T+ni<->Tni (non-covalent binding): T + ni <=> Tni
   rate = cell * (k1 * T * ni - k2 * Tni)
   with k1 = 1000, k2 = 1
   GO:0016151
13. T+W<->TW (non-covalent binding): T + W <=> TW
   rate = cell * (k1 * T * W - k2 * TW)
   with k1 = 100000, k2 = 1
   GO:0006461
14. T+A<->TA (non-covalent binding): T + A <=> TA
   rate = cell * (k1 * T * A - k2 * TA)
   with k1 = 10000, k2 = 1
   GO:0006461
15. W+A<->WA (non-covalent binding): W + A <=> WA
   rate = cell * (k1 * W * A - k2 * WA)
   with k1 = 100000, k2 = 1
   GO:0006461
16. TW+A<->TWA (non-covalent binding): TW + A <=> TWA
   rate = cell * (k1 * TW * A - k2 * TWA)
   with k1 = 400000, k2 = 1
   GO:0006461
17. TA+W<->TWA (non-covalent binding): TA + W <=> TWA
   rate = cell * (k1 * TA * W - k2 * TWA)
   with k1 = 400000, k2 = 1
   GO:0006461
18. T+WA<->TWA (non-covalent binding): T + WA <=> TWA
   rate = cell * (k1 * T * WA - k2 * TWA)
   with k1 = 400000, k2 = 1
   GO:0006461
19. Tasp+W<->Tasp_W (non-covalent binding): Tasp + W <=> Tasp_W
   rate = cell * (k1 * Tasp * W - k2 * Tasp_W)
   with k1 = 100000, k2 = 1
   GO:0006461
20. Tasp+A<->Tasp_A (non-covalent binding): Tasp + A <=> Tasp_A
   rate = cell * (k1 * Tasp * A - k2 * Tasp_A)
   with k1 = 10000, k2 = 1
   GO:0006461
21. Tasp_W+A<->Tasp_WA (non-covalent binding): Tasp_W + A <=> Tasp_WA
   rate = cell * (k1 * Tasp_W * A - k2 * Tasp_WA)
   with k1 = 400000, k2 = 1
   GO:0006461
22. Tasp_A+W<->Tasp_WA (non-covalent binding): Tasp_A + W <=> Tasp_WA
   rate = cell * (k1 * Tasp_A * W - k2 * Tasp_WA)
   with k1 = 400000, k2 = 1
   GO:0006461
23. Tasp+WA<->Tasp_WA (non-covalent binding): Tasp + WA <=> Tasp_WA
   rate = cell * (k1 * Tasp * WA - k2 * Tasp_WA)
   with k1 = 400000, k2 = 1
   GO:0006461
24. Tni+W<->Tni_W (non-covalent binding): Tni + W <=> Tni_W
   rate = cell * (k1 * Tni * W - k2 * Tni_W)
   with k1 = 0.1, k2 = 1
   GO:0006461
25. Tni+A<->Tni_A (non-covalent binding): Tni + A <=> Tni_A
   rate = cell * (k1 * Tni * A - k2 * Tni_A)
   with k1 = 0.01, k2 = 1
   GO:0006461
26. Tni_W+A<->Tni_WA (non-covalent binding): Tni_W + A <=> Tni_WA
   rate = cell * (k1 * Tni_W * A - k2 * Tni_WA)
   with k1 = 0.4, k2 = 1
   GO:0006461
27. Tni_A+W<->Tni_WA (non-covalent binding): Tni_A + W <=> Tni_WA
   rate = cell * (k1 * Tni_A * W - k2 * Tni_WA)
   with k1 = 0.4, k2 = 1
   GO:0006461
28. Tni+WA<->Tni_WA (non-covalent binding): Tni + WA <=> Tni_WA
   rate = cell * (k1 * Tni * WA - k2 * Tni_WA)
   with k1 = 0.4, k2 = 1
   GO:0006461
29. M+Yp<->MYp (non-covalent binding): M + Yp <=> MYp
   rate = cell * function_4_motor_r1(M, MYp, Yp, cell, ka, kappa)
   GO:0006461
30. MYp+Yp<->MYpYp (non-covalent binding): MYp + Yp <=> MYpYp
   rate = cell * function_4_motor_r2(MYp, MYpYp, Yp, alpha, cell, ka, kappa)
   GO:0006461
31. MYpYp+Yp<->MYpYpYp (non-covalent binding): MYpYp + Yp <=> MYpYpYp
   rate = cell * function_4_motor_r3(MYpYp, MYpYpYp, Yp, alpha, cell, ka, kappa)
   GO:0006461
32. MYpYpYp+Yp<->MYpYpYpYp (non-covalent binding): MYpYpYp + Yp <=> MYpYpYpYp
   rate = cell * function_4_motor_r4(MYpYpYp, MYpYpYpYp, Yp, alpha, cell, ka, kappa)
   GO:0006461
33. TA + asp <-> Tasp_A (non-covalent binding): TA + asp <=> Tasp_A
   rate = cell * (k1 * TA * asp - k2 * Tasp_A)
   with k1 = 1e+06, k2 = 1
   GO:0070335
34. TW+asp <-> Tasp_W (non-covalent binding): TW + asp <=> Tasp_W
   rate = cell * (k1 * TW * asp - k2 * Tasp_W)
   with k1 = 1e+06, k2 = 1
   GO:0070335
35. TWA+asp <-> Tasp_WA (non-covalent binding): TWA + asp <=> Tasp_WA
   rate = cell * (k1 * TWA * asp - k2 * Tasp_WA)
   with k1 = 1e+06, k2 = 1
   GO:0070335

Rules and equations
- Bias = (M + MYp) / (M + MYp + MYpYp + MYpYpYp + MYpYpYpYp)
- parameter_2 = species_1 / (species_1 + parameter_3)

Functions
- function_4_motor_r1(M, MYp, Yp, cell, ka, kappa) = ka * (M * Yp - kappa / 4 * MYp) / cell
- function_4_motor_r2(MYp, MYpYp, Yp, alpha, cell, ka, kappa) = ka * (MYp * Yp - 2 * alpha * kappa / 3 * MYpYp) / cell
- function_4_motor_r3(MYpYp, MYpYpYp, Yp, alpha, cell, ka, kappa) = ka * (MYpYp * Yp - 3 * alpha * alpha * kappa / 2 * MYpYpYp) / cell
- function_4_motor_r4(MYpYpYp, MYpYpYpYp, Yp, alpha, cell, ka, kappa) = ka * (MYpYpYp * Yp - 4 * alpha * alpha * alpha * kappa * MYpYpYpYp) / cell
- Autophosphorylation(kcat, correction, E) = kcat * correction * E
- ModAutophosphorylation(M, S, kcat, correction) = M * S * kcat * correction

Parameters
alpha = 0.14; kappa = 2.25e-07; ka = 0.1; parameter_1 (asp_pulse) = 1e-07; parameter_3 (KmATP) = 0.0003

Events
- Add ASP: when time >= 5, set asp = parameter_1
- Remove ASP: when time >= 10, set asp = 0